A KEGG ortholog group

Name of this ortholog: Marseillevirus papain-like cysteine peptidase
KEGG ortholog K26833
